1,4-Dihydroxy-6-naphthoate (cpd17282) in ModelSEED biochemistry

formula C11H7O4, charge -1; SMILES O=C([O-])c1ccc2c(O)ccc(O)c2c1; InChIKey HVZYIHBMRFYBRI-UHFFFAOYSA-M

Synonyms: 1,4-dihydroxy-6-naphthoate(1-); 5,8-dihydroxy-2-naphthoate; 5,8-dihydroxy-2-naphthoate(1-)

KEGG C17018; MetaCyc CPD-11420; ChEBI 64254

Formed in:
- Cyclic de-hypoxanthine futalosine <=> 1,4-Dihydroxy-6-naphthoate + UNKNOWN (rxn20984)
- Cyclic de-hypoxanthine futalosine <=> 1,4-Dihydroxy-6-naphthoate + chemical entity (rxn50138)
- Cyclic de-hypoxanthine futalosine <=> Glycerone + 1,4-Dihydroxy-6-naphthoate (rxn59025)
Consumed in:
- 1,4-Dihydroxy-6-naphthoate => Cyclic de-hypoxanthine futalosine (rxn15755, EC 1.14.-.-)
- 1,4-Dihydroxy-6-naphthoate <=> mql7 (rxn15757)
- H+ + Farnesylfarnesylgeraniol + 1,4-Dihydroxy-6-naphthoate => CO2 + PPi + 2-Demethylmenaquinol 8 (rxn20985, EC 2.5.1.-)
- 25 H+ + 14 1,4-Dihydroxy-6-naphthoate => 12 Cyclic de-hypoxanthine futalosine (rxn31546)
- H+ + all-trans-Hexaprenyl diphosphate + 1,4-Dihydroxy-6-naphthoate => CO2 + PPi + DMKH2-6 (rxn44169)
- all-trans-Hexaprenyl diphosphate + 1,4-Dihydroxy-6-naphthoate => PPi + 6-carboxydemethylmenaquinol-6 (rxn57229)
- 1,4-Dihydroxy-6-naphthoate + TRANS-POLYISOPRENYL-PP <=> PPi + H+ + a 6-carboxy-2-demethylmenaquinol (rxn58903)
- Farnesylfarnesylgeraniol + 1,4-Dihydroxy-6-naphthoate => PPi + 6-carboxy-2-demethylmenaquinol-8 (rxn59336)